Mpzl1 (MGI:MGI:1915731)
Organism: Mus musculus
Type: Gene Ontology causal activity model

Annotated activities:
- Mpzl1 acts causally upstream of or within positive regulation of cell migration [direct assay: PMID 17440960]
- Mpzl1 has protein binding; input Ptpn11 [physical interaction: PMID 17440960]